MNXR166184: arsenate reductase (glutathione/glutaredoxin)

Reaction: [glutaredoxin]-dithiol + arsenate + glutathione = glutathionyl-S-S-[glutaredoxin] + arsenite + H2O
Not balanced or not checked.
Compounds:
- [glutaredoxin]-dithiol (MNXM1090218; rheaG:10729)
- arsenate (MNXM1137656; chebi:48597), HAsO4, charge -2, SMILES [H]O[As](=O)([O-])[O-]
- glutathione (MNXM490899; chebi:57925), C10H16N3O6S, charge -1, SMILES [NH3+][C@@H](CCC(=O)N[C@@H](CS)C(=O)NCC(=O)[O-])C(=O)[O-]
- glutathionyl-S-S-[glutaredoxin] (MNXM1563290; rheaG:17668)
- arsenite (MNXM739272; chebi:29242), H2AsO3, charge -1, SMILES [H]O[As]([O-])O[H]
- H2O (WATER; mnx:WATER), H2O, charge 0, SMILES [H]O[H]
EC numbers: 1.20.4.1 (arsenate reductase (glutathione/glutaredoxin))

The same reaction in each source database:
- Rhea 22016: [glutaredoxin]-dithiol + arsenate + glutathione + H(+) = glutathionyl-S-S-[glutaredoxin] + arsenite + H2O
